Category: Flagellum membrane
Organism: Homo sapiens
Source: UniProt location, location

Members (23):
1. ABHD2, ATP2B4, C2CD6, CATSPER1, CATSPER2, CATSPER3, CATSPER4, CATSPERB, CATSPERD, CATSPERE, CATSPERG, CATSPERZ, CFAP65, HVCN1, KCNU1, PTCHD3, SLC22A14, SLC25A31, SLC9B1, SLC9B2, SLC9C1, TMEM249, TMEM262